# References for The SARS-CoV-2 ORF7b Viroporin (ORF7b Viroporin) Family (TC 1.A.127)

Surya, W., M. Queralt-Martin, Y. Mu, V.M. Aguilella, and J. Torres. (2022). SARS-CoV-2 accessory protein 7b forms homotetramers in detergent. Virol J 19: 193.
Toft-Bertelsen, T.L., M.G. Jeppesen, E. Tzortzini, K. Xue, K. Giller, S. Becker, A. Mujezinovic, B.H. Bentzen, L. B Andreas, A. Kolocouris, T.N. Kledal, and M.M. Rosenkilde. (2021). Amantadine has potential for the treatment of COVID-19 because it inhibits known and novel ion channels encoded by SARS-CoV-2. Commun Biol 4: 1347.